Automatic matches of the figure's words to Homo sapiens gene names (unchecked): PCNA, CTNNB1, DKK1, BAX, CCND1, MTOR, CDK4, MDM2

Caption: Mechanism of baicalein and baicalin suppressing proliferation in colorectal cancer. Baicalein induces S-phase cell cycle arrest and apoptosis through caspase-3 and caspase-9 activation, and modulates ROS levels by upregulating PRDX6. The ruthenium-baicalein complex enhances apoptosis and inhibits tumor proliferation by regulating the p53-dependent apoptotic pathway and modulating AKT/mTOR and WNT/β-catenin signaling pathways. Baicalin further suppresses CRC cell proliferation, migration, and invasion by regulating CDKN2A, MAPK, p-AKT, and CDK2, while inducing apoptosis through caspase-3 activation. Additionally, baicalin upregulates miR-139-3p, inhibits CDK16, and reduces miR-217 expression, affecting the Wnt pathway via DKK1 inhibition
Paper: Advances in the role of baicalin and baicalein in colon cancer: mechanisms and therapeutic potential. Lexin Li, et al. Discov Oncol. 2025 Dec;16(NA). PMC12098228, F1
Pathway figure: Baicalein and baicalin suppressing proliferation in colorectal cancer
